Pathway figure: Research Progress on Mechanism of Neuroprotective Roles of Apelin-13 in Prevention and Treatment of Alzheimer’s Disease
Paper: Research Progress on Mechanism of Neuroprotective Roles of Apelin-13 in Prevention and Treatment of Alzheimer’s Disease. Teng Wan, et al. Neurochem Res. 2021 Sep 13 ;47(2):205-217. PMC8436866, F2
Candidate Homo sapiens genes, from OCR of the figure and alias matching: DR1, TXNIP, GSK3B, NLRP3, ELF2, ATF4, XBP1, BAX, ABCA1, MTOR
Candidate Mus musculus genes, from OCR of the figure and alias matching: Ltp, Dr1, Ad, Txnip, Gsk3b, Nlrp3, Elf2, Atf4, Xbp1, Bax, Abca1, Mtor

Caption: Overview of the main mechanisms and signaling pathways of Apelin-13 in regulating Alzheimer’s disease. The pathogenesis of AD is complex and diverse, and its occurrence and development are closely related to many factors, such as increased apoptosis, enhanced autophagy, synaptic plasticity disorder, elevated level of neuroinflammation, increased oxidative stress, destruction of blood brain barrier (BBB), formation of cerebrovascular amyloid angiopathy (CAA), and unesterified apolipoprotein E (APOE4). Apelin-13 plays an anti-AD role through the following mechanisms. 1. Apoptosis (1) Apelin-13 inhibits the production and aggregation of β-amyloid protein (Aβ), whereas Aβ induces apoptosis by regulating the Yes-related proteins-related protein (YAP) to increase the Bax/Bcl-2 ratio and promote caspase-3 protein expression. (2) Apelin-13 inhibits the cell apoptosis by promoting Glucagon-like peptide-1 receptor (GLP-1R) expression. (3) Apelin-13 enhances phosphoinositide 3-kinase (PI3K)/Akt signaling pathway to inhibit neuronal apoptosis. (4) Apelin-13 reduces endoplasmic reticulum stress (ERS) by inhibiting inositol-requiring enzyme α (IRE-1α)/X-box binding protein 1 (XBP1)/C/EBP homologous protein (CHOP) and eukaryotic translation initiation factor 2 (eIF2)/activating transcription factor 4 (ATF4)/CHOP signaling pathways, thereby inhibiting cell apoptosis. 2. Autophagy Apelin-13 paly a both promoting and inhibiting roles in autophagy through activation of (AMP-activated protein kinase) AMPK/(mammalian target of rapamycin) mTOR/(UNC-51-like kinase 1) ULK1 signaling pathway and of PI3K/Akt/mTOR signaling pathway. Apelin-13 exerts its anti-AD effects mainly through the inhibition of cellular autophagy, which inhibits the formation of immature autophagy follicles and produce of Aβ. 3. Synaptic plasticity (1) Apelin-13 activates soluble guanylate cyclase (sGC) and increases the level of cyclic guanosine monophosphate (cGMP) through endothelial nitric oxide (eNO) signal pathway then improves synaptic plasticity. (2) Normally, N-methyl d-aspartate receptors (NMDAR) induce long term potentiation to improve synaptic plasticity. Apelin-13 inhibits oxidative stress induced by overactivated NMDAR, thereby reducing synaptic damage and improving synaptic plasticity. (3) Apelin-13 increases dopaminergic receptor 1 (DR1) levels and promotes DA-induced LTP, thereby promoting synaptic plasticity. 4. Neuroinflammation (1) Apelin-13 exerts an anti-inflammatory role by promoting microglia polarization to M2 phenotype and inhibiting microglia polarization to M1 phenotype. (2) Apelin-13 reduces reactive oxygen species (ROS)-induced oxidative damage in mitochondria and inflammatory response induced by nucleotide-binding and oligomerization domain-like receptor (NLR) family pyrin domain-containing 3 inflammasome activation. (3) Apelin-13 reduces ERS, thus inhibiting neuroinflammation. 5. Oxidative stress (1) Apelin-13 inhibits NMDAR activity, sequentially inhibiting the production of ROS and reactive nitrogen species caused by excessive calcium ion influx. (2) Apelin-13 inhibits Aβ aggregation, which interacts with Fe2+ or Cu2+ to produce H2O2 which induces oxidative stress. (3) Apelin-13 induces the expression of antioxidant protein through AMPK/P-GSK-3β/nuclear factor erythroid 2-related factor 2 (Nrf2) pathway or AMPK/thioredoxin interacting protein (TXNIP)/NLRP3 signal pathway, which relive oxidative stress-related cell damage. 6. BBB (1) Apelin-13 promotes vascular endothelial cell proliferation. (2) Apelin-13 inhibits oxidative stress-mediated BBB damage. 7. CAA (1) Apelin-13 promotes endothelial nitric oxide (eNO) secretion by vascular endothelium, and thus enhances the ability of vascular transmembrane transport to Aβ, thereby promoting the clearance of Aβ and inhibiting CAA. (2) Apelin-13 has an inhibitory effect on CAA by inhibiting the increase of β and γ secretase activity mediated by oxidative stress. (3) Apelin-13 inhibits the angiotensin II signaling pathway, thereby decreasing the activity of β-site APP-cleaving enzyme 1/β-secretase and inhibiting the generation of amyloid precursor protein (APP), playing an inhibitory effect on CAA. (4) Apelin-13 promotes the internalization of APOE4 that reduces the level of Aβ in intertissue-fluid, thus inhibiting CAA. 8. APOE4 Apelin-13 promotes the expression of ATP-binding cassette transporter A1 (ABCA1) protein, which facilitates cholesterol outflow to promote the lipidation of APOE, and thus enhances APOE4 internalization
